Pathway: L-leucine biosynthesis
Organism: Streptococcus gallolyticus (strain UCN34)

Class: Amino-acid biosynthesis

Sub-pathway: L-leucine from 3-methyl-2-oxobutanoate
Step 1 of 4: 2-isopropylmalate synthase, gene leuA (GALLO_0758), UniProt D3HCJ2, EC 2.3.3.13
  3-methyl-2-oxobutanoate + acetyl-CoA + H2O = (2S)-2-isopropylmalate + CoA + H(+) [RHEA:21524]
  Cofactors: Mn(2+)
  Location: Cytoplasm
  Function: Catalyzes the condensation of the acetyl group of acetyl-CoA with 3-methyl-2-oxobutanoate (2-ketoisovalerate) to form 3-carboxy-3-hydroxy-4-methylpentanoate (2-isopropylmalate).
  Evidence for the pathway: by sequence model
